MNXR114926: ketosteroid monooxygenase

Reaction: NADP(+) (MNXM5) + a sterol ester (MNXM738601) + H2O (WATER) = an oxosteroid (MNXM66077) + O2 (MNXM735438) + NADPH (MNXM738702)
Not balanced or not checked.
Compounds:
- NADP(+) (MNXM5; chebi:58349), C21H25N7O17P3, charge -3, SMILES NC(=O)C1=CC=C[N+]([C@@H]2O[C@H](COP(=O)([O-])OP(=O)([O-])OC[C@H]3O[C@@H](N4C=NC5=C4N=CN=C5N)[C@H](OP(=O)([O-])[O-])[C@@H]3O)[C@@H](O)[C@H]2O)=C1
- a sterol ester (MNXM738601; chebi:35915), C20H30O2*2, charge 0, SMILES [*]C(=O)OC1CCC2(C)C(CCC3C4CCC([*])C4(C)CCC32)C1
- H2O (WATER; mnx:WATER), H2O, charge 0, SMILES [H]O[H]
- an oxosteroid (MNXM66077; metacycM:Oxosteroids), C17H26O, charge 0, SMILES O=C1CCC2C1CCC1C3CCCCC3CCC21
- O2 (MNXM735438; chebi:15379), O2, charge 0, SMILES O=O
- NADPH (MNXM738702; chebi:57783), C21H26N7O17P3, charge -4, SMILES NC(=O)C1=CN([C@@H]2O[C@H](COP(=O)([O-])OP(=O)([O-])OC[C@H]3O[C@@H](N4C=NC5=C4N=CN=C5N)[C@H](OP(=O)([O-])[O-])[C@@H]3O)[C@@H](O)[C@H]2O)C=CC1
EC numbers: 1.14.13.54 (ketosteroid monooxygenase)

The same reaction in each source database:
- MetaCyc 1.14.13.54-RXN: an oxosteroid + dioxygen + NADPH + H+ => a steryl-ester + NADP+ + H2O
